Pathway figure: Harnessing the apoptotic programs in cancer stem-like cells
Paper: Harnessing the apoptotic programs in cancer stem-like cells. Ying-Hua Wang, et al. EMBO Rep. 2015 Sep;16(9):1084-1098. PMC4576979, F1

Caption: In the extrinsic pathway, the apoptotic program is initiated by engagement of membrane-bound DRs with their ligands. Ligand binding leads to aggregation of DRs and recruitment of adaptor proteins and initiator pro-caspases, such as pro-caspase-8 to form the DISC complex. Pro-caspase-8 is then converted to active caspase-8, which further activates the effector caspase-3. Active caspase-3 initiates the downstream caspase cascade leading to apoptosis. DR-initiated pathway is negatively regulated by c-FLIP, which inhibits DISC formation and activation of caspases 8 and 10 and prevents the downstream apoptotic signaling. The intrinsic pathway is initiated by receptor-independent stimuli, such as DNA damage, which triggers mitochondrial outer membrane permeabilization (MOMP) by activation of Bcl-2 homologous proteins. MOMP causes inner membrane permeability and initiates release of pro-apoptotic proteins such as cytochrome C. The proteins released from mitochondria activate caspase-9, which further activates downstream caspase cascade leading to programmed cell death.
